Relations of Homo sapiens creatine in Recon X, through Pathway Commons
The pairs below are inferred automatically from reactions and complexes. Any citations are for those, not for the pair itself.

creatine is produced from N-phosphocreatinate(2-) [PMID 1917943, 2883200, 2914937, 3034271]; S-adenosyl-L-methionine [PMID 2001229]; guanidinoacetic acid [PMID 2001229].
creatine is used to produce N-phosphocreatinate(2-) [PMID 1917943, 2883200, 2914937, 3034271]; S-adenosyl-L-methionine [PMID 2001229]; guanidinoacetic acid [PMID 2001229].
creatine reacts with S-adenosyl-L-homocysteine [PMID 2001229].